Organism: Bradyrhizobium sp. BTAi1
Source: RegPrecise 3
Regulator type: Transcription factor
Size: 1 genes in 1 operons
Method: comparative genomics reconstruction; positions are relative to the first gene's start codon

Regulated operons:
- COG2871 (NqrF). Site: CGCTGGACCA-(14)-AACTGGACCA-(5)-CGTTTCCGTT at -218 (score 11.8). Genes: COG2871 (NqrF) (BBta_7472): iron-sulfur cluster-binding protein\NADH:ubiquinone oxidoreductase, subunit NqrF.

Regulon: BBta_7471 regulon
Regulator family: GntR/MocR
Regulator locus tag: BBta_7471
Regulog: BBta_7471 - Rhizobiales
